Target: EPH receptor A7
Class: catalytic receptor
Family: Type XIII RTKs: Ephrin receptor family
Genes: human EPHA7; mouse Epha7; rat Epha7

Ligands:
1. DDR1/2 inhibitor 5n (inhibitor, inhibition; pKd 6.7; human; PMID 30075624)
2. compound 20 [PMID: 23489211] (inhibitor, inhibition; pIC50 5.7; mouse; PMID 23489211)
3. compound 66 [PMID: 19788238] (inhibitor, inhibition; pIC50 5.9; human; PMID 19788238)
4. compound 8h [PMID: 21561767] (inhibitor, inhibition; pIC50 8.4; human; PMID 21561767)